Candidate Homo sapiens genes, from OCR of the figure and alias matching: FABP3, PPARG, FABP4, PPARD, PPARA

Caption: . Interaction of 11 compounds and 6 genes on PPAR signaling pathway.
Paper: Network pharmacology of bioactives from Sorghum bicolor with targets related to diabetes mellitus. Ki Kwang Oh, et al. PLoS One. 2020;15(12):e0240873. PMC7774932, F7
Pathway figure: Network pharmacology of bioactives from Sorghum bicolor with targets related to diabetes mellitus
